Hyperactivation of ACE/Ang-II/AT1R axis leading to chronic kidney disease
Homo sapiens pathway, WikiPathways WP5747
Classified as: kidney disease pathway; chronic kidney disease

Molecular Adverse Outcome Pathway for AOP 384, "Hyperactivation of ACE/Ang-II/AT1R axis leading to chronic kidney disease ". Key Event nodes and the relationships between them are from AOP-Wiki RDF 97191db (2026-08-01); the green pathway nodes are the molecular pathways mapped to each Key Event and approved in the molAOP Builder (snapshot 2026-08-13).

Interactions (the order is not curated; it follows the arrows of the diagram):
1. KE1853: Hyperactivation of ACE/Ang-II/AT1R axis -- [Renin-angiotensin-aldosterone system (RAAS)]
2. KE1853: Hyperactivation of ACE/Ang-II/AT1R axis -- [Angiotensin II receptor type 1 pathway]
3. KE1853: Hyperactivation of ACE/Ang-II/AT1R axis leads to KE1752: Increased Angiotensin II
4. KE1752: Increased Angiotensin II -- [Renin-angiotensin-aldosterone system (RAAS)]
5. KE1752: Increased Angiotensin II leads to KE1852: Increased Ang II type 1 receptor (AT1R)
6. KE1852: Increased Ang II type 1 receptor (AT1R) -- [Angiotensin II receptor type 1 pathway]
7. KE1852: Increased Ang II type 1 receptor (AT1R) leads to KE1115: Increase, Reactive oxygen species
8. KE1115: Increase, Reactive oxygen species -- [Oxidative stress response]
9. KE1115: Increase, Reactive oxygen species -- [Molecular pathway for oxidative stress]
10. KE1115: Increase, Reactive oxygen species leads to KE1855: Increased Sodium-sensitive hypertension
11. KE1855: Increased Sodium-sensitive hypertension leads to KE1603: Chronic kidney disease

Linked pathways: Renin-angiotensin-aldosterone system (RAAS); Angiotensin II receptor type 1 pathway; Molecular pathway for oxidative stress; Oxidative stress response
Notes on components:
- [Renin-angiotensin-aldosterone system (RAAS)]: molAOP Builder mapping: high confidence, other connection; assessment relationship=bidirectional, basis=known, specificity=specific, coverage=complete; approved 2026-08-10T08:11:46.376605
- [Angiotensin II receptor type 1 pathway]: molAOP Builder mapping: high confidence, causative connection; assessment relationship=None, basis=None, specificity=None, coverage=None; approved 2026-04-12T16:58:42.977046
- [Molecular pathway for oxidative stress]: molAOP Builder mapping: high confidence, responsive connection; assessment relationship=None, basis=None, specificity=None, coverage=None; approved 2026-03-03T08:48:46.883531
- [Oxidative stress response]: molAOP Builder mapping: high confidence, responsive connection; assessment relationship=responsive, basis=known, specificity=includes, coverage=keysteps; approved 2026-07-29T16:51:24.933445
- [Angiotensin II receptor type 1 pathway]: molAOP Builder mapping: high confidence, causative connection; assessment relationship=causative, basis=known, specificity=includes, coverage=keysteps; approved 2026-08-10T07:57:31.655455
- [Renin-angiotensin-aldosterone system (RAAS)]: molAOP Builder mapping: high confidence, causative connection; assessment relationship=causative, basis=known, specificity=specific, coverage=keysteps; approved 2026-08-10T07:57:41.693388
References:
- Martens M et al. (2022) Providing Adverse Outcome Pathways from the AOP-Wiki in a Semantic Web Format to Increase Usability and Accessibility of the Content Appl In Vitro Toxicol. PMID 35388368
- Martens M et al. (2018) Introducing WikiPathways as a Data-Source to Support Adverse Outcome Pathways for Regulatory Risk Assessment of Chemicals and Nanomaterials Front Genet. PMID 30622555